Curated chemical-gene interactions, Comparative Toxicogenomics Database
Organism: Sparus aurata

Interactions in context:
- the compound inhibits the reaction [Triiodothyronine binds to TTR protein] (PMID 17553549)

Compound: Flame Retardants (MeSH D005411)
